# tripartite motif-containing protein 44
KEGG ortholog K12020
Symbol: TRIM44

Genes in model organisms:
* Homo sapiens (human): TRIM44
* Mus musculus (house mouse): Trim44
* Rattus norvegicus (rat): Trim44
